Pathway figure: Characterization of the myometrial transcriptome and biological pathways of spontaneous human labor at term
Paper: Characterization of the myometrial transcriptome and biological pathways of spontaneous human labor at term. Pooja Mittal, et al. J Perinat Med. ;38(6):617-643. PMC3097097, Figure 2
Candidate Homo sapiens genes, from OCR of the figure and alias matching: MMP1, IL17F, IL17RC, TRAF6, JAK1, ICAM1, JAK2, CAT, CS, SP1, CCL7

Caption: Display of differentially expressed genes in human myometrium during term labor mapped on the MetaCore Interleukin-17 signaling pathway. Red thermometers indicate gene upregulation in labor while blue thermometers indicate downregulation in labor. Of note, the majority of differentially regulated genes in this pathway are those involved in inflammation and chemotaxis (circled genes).
